Reaction: UDPglucose + N-Acetylglucosamine <-> UDP + beta-D-Glucosyl-1,4-N-acetylglucosamine (SABIO-RK)
MetaNetX Reaction: MNXR144454

Bos taurus: beta-N-acetylglucosaminylglycopeptide beta-1,4-galactosyltransferase (EC 2.4.1.38), B4GALT1 (P08037). Source: alpha-Lactalbumin (LA) stimulates milk beta-1,4-galactosyltransferase I (beta 4Gal-T1) to transfer glucose from UDP-glucose to N-acetylglucosamine. Crystal structure of beta 4Gal-T1 x LA complex with UDP-Glc (PMID 11485999).
  - N-Acetylglucosamine + UDPglucose => UDP + beta-D-Glucosyl-1,4-N-acetylglucosamine; rate law Sequential Bi Bi; recombinant; concentration(UDPglucose) 6e-05 to 0.00024 M, concentration(N-Acetylglucosamine) 0.005 to 0.05 M, kcat 0.058 s^-1, Km(N-Acetylglucosamine) 0.0738 M, Ki(UDPglucose) 1.95e-05 M, Km(UDPglucose) 0.000148 M
  - UDPglucose + N-Acetylglucosamine => beta-D-Glucosyl-1,4-N-acetylglucosamine + UDP; activated by alpha-Lactalbumin; rate law Ping Pong Bi Bi; recombinant; Km(UDPglucose) 3.1e-05 M, concentration(alpha-Lactalbumin) 7e-06 M, kcat 0.247 s^-1, Km(N-Acetylglucosamine) 0.0025 M, concentration(UDPglucose) 3e-05 to 0.00012 M, concentration(N-Acetylglucosamine) 0.002 to 0.01 M
Bos taurus: beta-N-acetylglucosaminylglycopeptide beta-1,4-galactosyltransferase (EC 2.4.1.38), B4GALT1 (P08037). Source: Mutation of arginine 228 to lysine enhances the glucosyltransferase activity of bovine beta-1,4-galactosyltransferase I (PMID 15736931).
  - N-Acetylglucosamine + UDPglucose => beta-D-Glucosyl-1,4-N-acetylglucosamine + UDP; Km(UDPglucose) 9.1e-05 ± 5e-06 M, kcat 0.17 s^-1, Ki(UDPglucose) 0.000168 ± 1e-05 M, kcat/Km(N-Acetylglucosamine) 18.8 M^-1 s^-1, concentration(N-Acetylglucosamine) 0.001 to 0.01 M, Km(N-Acetylglucosamine) 0.009 ± 0.001 M, kcat/Km(UDPglucose) 1800 M^-1 s^-1, Vmax 5e-06 ± 1.667e-07 mol s^-1 g^-1, concentration(UDPglucose) 0 to 0.0003 M
  - UDPglucose + N-Acetylglucosamine => UDP + beta-D-Glucosyl-1,4-N-acetylglucosamine; activated by alpha-Lactalbumin; kcat/Km(N-Acetylglucosamine) 730 M^-1 s^-1, Vmax 2.833e-05 ± 1.5e-06 mol s^-1 g^-1, Km(N-Acetylglucosamine) 0.0013 ± 0.00012 M, concentration(N-Acetylglucosamine) 0.001 to 0.01 M, Km(UDPglucose) 4.4e-05 ± 4e-06 M, kcat 0.96 s^-1, kcat/Km(UDPglucose) 2e+04 M^-1 s^-1, concentration(UDPglucose) 0 to 0.0003 M